# 3'-UMP
KEGG compound C01368
Also called: Uridine 3'-monophosphate; Uridine 3'-phosphate

Properties:
- Formula: C9H13N2O9P
- Exact mass: 324.0359
- Mol weight: 324.18

Reactions:
- 3'-UMP + H2O <=> Uridine + Orthophosphate (R01877, EC 3.1.3.6)
- 2',3'-Cyclic UMP + H2O <=> 3'-UMP (R03538, EC 3.1.4.16)

Pathways:
- Pyrimidine metabolism (map00240)
- Metabolic pathways (map01100)

Cross-references:
- CAS: 35170-03-7
- PubChem: 4567
- ChEBI: 28895
- PDB-CCD: U3P[PDBj]
- J-GLOBAL: J150.311A
